Organism: Homo sapiens
Category: Metabolite Pathway / Metabolic

## Compounds and other labels in the diagram
Amino acids; Protein

Pathway: Cranberry Drug Metabolism (SMP0128481)